Third-generation tyrosine kinase inhibitor to EGFR mutation
KEGG network element N10006, Homo sapiens
Type: Drug target

[Definition]
Osimertinib -| EGFR*

[Steps]
Step 1: Osimertinib (Osimertinib mesylate (USAN)) inhibits EGFR*.

[Variants]
1956v3  First generation TKI-resistant EGFR mutation

[Perturbants]
D10766  Osimertinib

[Genes]
EGFR; epidermal growth factor receptor (GeneID 1956)

[References]
Mazza V and Cappuzzo F. Treating EGFR mutation resistance in non-small cell lung cancer - role of osimertinib. Appl Clin Genet 10:49-56 (2017) doi:10.2147/TACG.S103471
Ramalingam SS et al. Osimertinib As First-Line Treatment of EGFR Mutation-Positive Advanced Non-Small-Cell Lung Cancer. J Clin Oncol JCO2017747576 (2017) doi:10.1200/JCO.2017.74.7576
